Organism: Mus musculus

Ligands in cell-cell communication lists:
Calcium: listed by MEBOCOST; metabolite channel
[this receptor] (Gap junction beta-3 protein): listed by NeuronChatDB; Gap-junction-protein

Receptor: Gjb3
Protein name: Gap junction beta-3 protein